Possible Caenorhabditis elegans genes, matched automatically to the figure's text: daf-16, daf-12, pmk-1, atf-7, irg-7

Caption: Pathogens are one of the factors that limit lifespan in C. elegans and in higher organisms. Our data implies that exposure to pathogens and/or their toxins can directly or indirectly modulate germline proliferation and survival resulting in a reproductive system with less germ cells. Germline depletion induces the transcription of irg-7, an innate immunity-related secreted protein whose induction promotes the activation of a somatic defense response. On one hand, irg-7 enables the activation of bona-fida longevity-associated transcription factors, which support the induction of a longevity-promoting transcriptome. At the same time, irg-7 enables the activation of atf-7, a dedicated innate immunity-related transcription factor. In this way, exposure to pathogens can be sensed by perturbations in germline homeostasis. Consequently, the reproductive system can serve as a signaling center to divert key metabolic resources towards defending against the putative pathogen attack by activating the innate immune response.
Paper: Innate immunity mediated longevity and longevity induced by germ cell removal converge on the C-type lectin domain protein IRG-7. Elad Yunger, et al. PLoS Genet. 2017 Feb;13(2):e1006577. PMC5308781, F10
Pathway figure: Innate immunity mediated longevity and longevity induced by germ cell removal converge on the C-type lectin domain protein IRG-7
